Ca13 (MGI:MGI:1931322)
GO-CAM causal activity model. Organism: Mus musculus.

Annotated activities:
- Ca13 has carbonate dehydratase activity [direct assay: PMID 14600151]
Other statements:
- Ca13 (located in cytosol) [direct assay: PMID 14600151]
- Ca13 (located in intracellular membrane-bounded organelle (part of ameloblast)) [direct assay: PMID 24789143]
- Ca13 (located in myelin sheath) [direct assay: PMID 14600151]